Text mining of the figure suggests these Homo sapiens genes: RASL11B, MEG3, PTPN11, PTEN, IL6, IL18

Caption: Regulatory role of MEG3 in cancer progression and suppression. This figure depicts the multifaceted tumor-suppressive role of MEG3 in cancer regulation. MEG3 induces cell cycle arrest at the G0/G1 or G2/M phases, restricting uncontrolled proliferation, and promotes apoptosis by upregulating Caspase 9 and Cytochrome C while downregulating the anti-apoptotic protein Bcl-2. It suppresses oncogenic activity by inhibiting c-Myc and B-actin and enhances tumor suppression by upregulating PTPN11, leading to increased p53 accumulation. MEG3 also inhibits metastasis by enhancing the expression of PTEN and modulates key microRNAs (miR-7, miR-27a, miR-19a, and miR-21) to balance oncogenic and tumor-suppressive pathways. Furthermore, it regulates epithelial-mesenchymal transition (EMT) by modulating p53 and NF-κB signaling, preventing the transition of epithelial cancer cells into migratory mesenchymal cells. Through these mechanisms, MEG3 acts as a crucial regulator of cancer progression and suppression
Paper: Deciphering the mysteries of MEG3 LncRNA and its implications in genitourinary cancers. Reem A. Assal, et al. Front Oncol. 2025;15(NA). PMC12000830, F2
Pathway figure: Regulatory role of MEG3 in cancer progression and suppression
